Enzyme: Transferred to 1.14.14.156
EC 1.14.13.125
Class: Oxidoreductases > Acting on paired donors, with incorporation or reduction of molecular oxygen > With NADH or NADPH as one donor, and incorporation of one atom of oxygen into the other donor

Reactions in KEGG:
- L-Tryptophan + [Reduced NADPH---hemoprotein reductase] + Oxygen <=> N-Hydroxy-L-tryptophan + [Oxidized NADPH---hemoprotein reductase] + H2O (R09583)
- N-Hydroxy-L-tryptophan + [Reduced NADPH---hemoprotein reductase] + Oxygen <=> N,N-Dihydroxy-L-tryptophan + [Oxidized NADPH---hemoprotein reductase] + H2O (R09584)

Comment:
- Transferred entry: tryptophan N-monooxygenase. Now EC 1.14.14.156, tryptophan N-monooxygenase

History:
- EC 1.14.13.125 created 2011, deleted 2018
